Organism: Homo sapiens

Regulation collected from pathway and interaction resources:
- Binding partners, no direction known: APP [HINT, InnateDB; PMID 21244100, 21832049]

Intercellular roles and location: intracellular

Target: ZNF2
Identifier: Q9BSG1
Protein name: Zinc finger protein 2